MNXR150398: tropine acyltransferase

Reaction: CoA (MNXM727276) + an O-acyltropine (MNXM733802) = an acyl-CoA (MNXM729253) + tropine (MNXM733338)
Not balanced or not checked.
Compounds:
- CoA (MNXM727276; chebi:57287), C21H32N7O16P3S, charge -4, SMILES CC(C)(COP(=O)([O-])OP(=O)([O-])OC[C@H]1O[C@@H](N2C=NC3=C2N=CN=C3N)[C@H](O)[C@@H]1OP(=O)([O-])[O-])[C@@H](O)C(=O)NCCC(=O)NCCS
- an O-acyltropine (MNXM733802; metacycM:O-acyltropines), C9H14NO2*, charge 0, SMILES [*]C(=O)OC1CC2CCC(C1)N2C
- an acyl-CoA (MNXM729253; metacycM:ACYL-COA), C22H31N7O17P3S*, charge -4, SMILES [*]C(=O)SCCNC(=O)CCNC(=O)[C@H](O)C(C)(C)COP(=O)([O-])OP(=O)([O-])OC[C@H]1O[C@@H](N2C=NC3=C2N=CN=C3N)[C@H](O)[C@@H]1OP(=O)([O-])[O-]
- tropine (MNXM733338; chebi:57554), C8H16NO, charge 1, SMILES C[NH+]1[C@@H]2CC[C@H]1C[C@@H](O)C2
EC numbers: 2.3.1.185 (tropine acyltransferase)

The same reaction in each source database:
- MetaCyc RXN-9294: an acyl-CoA + tropine => an O-acyltropine + coenzyme A + H+
